CDC42EP1 (CDC42 effector protein (Rho GTPase binding) 1)
Signalling relations curated in SPIKE. Organism: Homo sapiens.

- Member of: BORG (family)
- Interacts with: RBPMS (IP) [PMID 16189514, 16713569]; KRTAP4-12 (IP) [PMID 16189514, 16713569]; FHL3 (IP) [PMID 16189514]; CDC42 (IP) [PMID 16189514]; MAPKAP1 (IP) [PMID 16189514]; PLSCR1 (IP) [PMID 16189514, 16713569]